# HELT
Organism: Homo sapiens
Identifier: A6NFD8
Protein name: Hairy and enhancer of split-related protein HELT

Regulation collected from pathway and interaction resources:
- FOXA1 (Hepatocyte nuclear factor 3-alpha) represses transcription of HELT [ExTRI, GEREDB, NTNU.Curated, PAZAR, DoRothEA confidence D; PMID 19607821]
- FOXA2 (Hepatocyte nuclear factor 3-beta) represses transcription of HELT [ExTRI, GEREDB, NTNU.Curated; PMID 19607821]

Intercellular roles and location: intracellular, transmembrane